Enzyme: D-glycero-beta-D-manno-heptose 1-phosphate adenylyltransferase
EC 2.7.7.70
Class: Transferases > Transferring phosphorus-containing groups > Nucleotidyltransferases
Systematic name: ATP:D-glycero-beta-D-manno-heptose 1-phosphate adenylyltransferase
Also called: D-beta-D-heptose 7-phosphate kinase/D-beta-D-heptose 1-phosphate adenylyltransferase; D-glycero-D-manno-heptose-1beta-phosphate adenylyltransferase; hldE (gene name); rfaE (gene name)

## Reaction
D-glycero-beta-D-manno-heptose 1-phosphate + ATP = ADP-D-glycero-beta-D-manno-heptose + diphosphate

## Reactions in KEGG
ATP + D-glycero-beta-D-manno-Heptose 1-phosphate <=> Diphosphate + ADP-D-glycero-beta-D-manno-heptose (R05644)

## Substrates
D-glycero-beta-D-manno-heptose 1-phosphate; ATP

## Products
ADP-D-glycero-beta-D-manno-heptose; diphosphate

## Pathways
O-Antigen nucleotide sugar biosynthesis (map00541)
Metabolic pathways (map01100)

## Comment
The bifunctional protein hldE includes D-glycero-beta-D-manno-heptose-7-phosphate kinase and D-glycero-beta-D-manno-heptose 1-phosphate adenylyltransferase activity (cf. EC 2.7.1.167). The enzyme is involved in biosynthesis of ADP-L-glycero-beta-D-manno-heptose, which is utilized for assembly of the lipopolysaccharide inner core in Gram-negative bacteria.

## Orthologs
D-beta-D-heptose 7-phosphate kinase / D-beta-D-heptose 1-phosphate adenosyltransferase (gmhC, hldE, K03272): E. coli hldE
D-glycero-beta-D-manno-heptose 1-phosphate adenylyltransferase (rfaE2, K21345)

## History
EC 2.7.7.70 created 2010

## References
Valvano MA et al. The rfaE gene from Escherichia coli encodes a bifunctional protein involved in biosynthesis of the lipopolysaccharide core precursor ADP-L-glycero-D-manno-heptose. J Bacteriol 182:488-97 (2000) PMID:10629197
Kneidinger B et al. Biosynthesis pathway of ADP-L-glycero-beta-D-manno-heptose in Escherichia coli. J Bacteriol 184:363-9 (2002) PMID:11751812
Valvano MA et al. Novel pathways for biosynthesis of nucleotide-activated glycero-manno-heptose precursors of bacterial glycoproteins and cell surface polysaccharides. Microbiology 148:1979-89 (2002) PMID:12101286
Wang L et al. Divergence of biochemical function in the HAD superfamily: D-glycero-D-manno-heptose-1,7-bisphosphate phosphatase (GmhB). Biochemistry 49:1072-81 (2010) PMID:20050615
